spathulenol
Mus musculus, Comparative Toxicogenomics Database, MeSH C013258

Interactions in context:
- spathulenol inhibits the reaction [Ovalbumin results in increased expression of IL4 protein] (PMID 28344896)
